The effects of hypoxia on BMSC senescence
To Breathe or Not to Breathe: The Role of Oxygen in Bone Marrow-Derived Mesenchymal Stromal Cell Senescence. Dhir Niren Gala, et al. Stem Cells Int. 2021;2021:8899756. PMC7817290, Figure 1

Schematic overview of the effects of hypoxia on BMSC senescence. Oxygen depletion induces or activates a number of cellular processes that delay or reverse cellular senescence in BMSCs. These include induction of stem cell-specific genes, upregulation of the HIF pathway and its effectors, or activation of autophagy. Parallel, hypoxia represses prosenescence factors like production of reactive oxygen species or expression of genes involved in cell cycle arrest and reduce activity of signaling cascades like the mTOR pathway. Abbreviations used are OCT4: octamer-binding protein 4; FABP3: fatty acid binding protein 3; TWIST: basic helix-loop-helix transcription factor; HIF1: hypoxia-inducible factor 1; IHH: Indian Hedgehog protein; MIF: macrophage inhibitory factor; SATB2: special AT-rich binding protein 2; mTOR: mammalian target of rapamycin; ROS: reactive oxygen species.

Text mining of the figure suggests these Homo sapiens genes: MTOR, MIF, SATB2
